Reaction: H(+) [side 1] + tetradecanoate [side 2] + ADP [side 1] + phosphate [side 1] = tetradecanoate [side 1] + ATP [side 1] + H2O [side 1]
Mass and charge balanced. Transport between compartments.
Compounds:
- H(+) (MNXM1; mnx:PROTON), H, charge 1, SMILES [H+]
- tetradecanoate (MNXM314; chebi:30807), C14H27O2, charge -1, SMILES CCCCCCCCCCCCCC(=O)[O-]
- ADP (MNXM40333; chebi:456216), C10H12N5O10P2, charge -3, SMILES NC1=NC=NC2=C1N=CN2[C@@H]1O[C@H](COP(=O)([O-])OP(=O)([O-])[O-])[C@@H](O)[C@H]1O
- phosphate (MNXM9; chebi:43474), HO4P, charge -2, SMILES [H]OP(=O)([O-])[O-]
- ATP (MNXM3; chebi:30616), C10H12N5O13P3, charge -4, SMILES NC1=NC=NC2=C1N=CN2[C@@H]1O[C@H](COP(=O)([O-])OP(=O)([O-])OP(=O)([O-])[O-])[C@@H](O)[C@H]1O
- H2O (WATER; mnx:WATER), H2O, charge 0, SMILES [H]O[H]

The same reaction in each source database:
- BiGG: ADP C10H12N5O10P2 [cytosol] + H+ [cytosol] + Phosphate [cytosol] + Tetradecanoate (n-C14:0) [extracellular] = ATP C10H12N5O13P3 [cytosol] + H2O H2O [cytosol] + Tetradecanoate (n-C14:0) [cytosol]
- VMH: Water [cytosol] + ATP [cytosol] + tetradecanoate (n-C14:0) [cytosol] => h [cytosol] + ADP [cytosol] + hydrogenphosphate [cytosol] + tetradecanoate (n-C14:0) [extracellular]

Names: ATP-binding Cassette (ABC)
EC numbers: 3.A.1.211.1
Source identifiers: BiGG r1529, VMH r1529
MetaNetX MNXR105500
